Organism: Homo sapiens
Source: UniProt keyword, keyword

Members (2):
1. ASNS, ASNSD1

Category: Asparagine biosynthesis